Reaction: methoxy-meroacyl-ACP-2 (MNXM12246) + AMP (MNXM728294) = methoxy-meroacyl-AMP-2 (MNXM12247) + ACP (MNXM740696)
Not balanced or not checked.
Compounds:
- methoxy-meroacyl-ACP-2 (MNXM12246; seedM:cpd16965)
- AMP (MNXM728294; chebi:456215), C10H12N5O7P, charge -2, SMILES NC1=NC=NC2=C1N=CN2[C@@H]1O[C@H](COP(=O)([O-])[O-])[C@@H](O)[C@H]1O
- methoxy-meroacyl-AMP-2 (MNXM12247; seedM:cpd16966)
- ACP (MNXM740696; seedM:cpd11493)

The same reaction in each source database:
- ModelSEED: AMP + 2 H+ + methoxy-meroacyl-ACP-2 = ACP + methoxy-meroacyl-AMP-2

Names: Fatty-Acid-Ligase-AMP--mycolic-acid; FAMPL9

Source identifiers: ModelSEED rxn13471
MetaNetX MNXR137514
